TERF2 (telomeric repeat binding factor 2)
Signalling relations curated in SPIKE. Organism: Homo sapiens.

Member of: TRF2 (complex)
Upstream: ATM activates (+) TERF2 by phosphorylation [Tanaka 2005, PMID 16223874]
Upstream: ATM regulates (effect not stated) TERF2 by phosphorylation [Matsuoka 2007, PMID 17525332]
Upstream: NSMCE2 activates (+) TERF2 by sumoylation [De Piccoli 2009, PMID 19308705]
Upstream: CHEK2 inhibits (-) TERF2 by physical interaction [Buscemi 2009, PMID 19375317]
Upstream: DCLRE1B activates (+) TERF2 by physical interaction [Bae 2008, PMID 18469862]
Downstream: TERF2 inhibits (-) CHEK2 by physical interaction [Buscemi 2009, PMID 19375317]
Downstream: TERF2 activates (+) WRN by physical interaction [Bradshaw 2005, PMID 15665826]
Interacts with: CCNT2 [PMID 20811636]; WRN (Y2H) [PMID 12181313, 17145710]; DCLRE1B (IP) [PMID 18468965]; TERF2IP (Y2H) [PMID 17145710]; TINF2 (Y2H) [PMID 15383534, 17145710]; DSB [PMID 15665826]; TOP3A [PMID 18418389]; POT1 (Y2H) [PMID 17145710]; ORC2 (IP) [PMID 16799465]; ACD (Y2H) [PMID 17145710]; ORC1 [PMID 16799465]; BLM (Y2H) [PMID 17145710]